Candidate Homo sapiens genes, from OCR of the figure and alias matching: SOX21, CDH1, MTOR, CTNNB1, CMTM6, CMTM4, CDH5
Candidate Mus musculus genes, from OCR of the figure and alias matching: Sox21, Cdh1, Mtor, Ctnnb1, Cmtm6, Cmtm4, Cdh5

Caption: Effects and mechanisms of CMTM6 and CMTM4 in regulating the function of tumor and endothelial cells in TME. (A) CMTM6 promotes tumor proliferation, migration and invasion by activating the mTOR pathway. (B) CMTM6 maintains stem cell-like properties through affect Wnt/β-catenin signaling pathway, mainly manifested by elevated expression of several CSC-related markers such as CD44, ALDH and BMI1. (C) CMTM6 induces epithelial-mesenchymal transition (EMT) by stabilizing vimentin, which behaved as the E-cadherin decreased. (D) CMTM4 positively affected CSC-like properties via the AKT pathway, mainly manifested by significantly elevated expression of CSC markers (CD44, ALDH1, BMI1, and SOX2). (E) CMTM4 promotes EMT through positive regulation of SLUG. (F) CMTM4 plays an important role in regulating angiogenesis by enhancing the bio-availability of VE-cadherin at cell-cell adherens junctions and promoting endothelial barrier function.
Paper: CMTM6 and CMTM4 as two novel regulators of PD-L1 modulate the tumor microenvironment. Tong Zhang, et al. Front Immunol. 2022;13:971428. PMC9359082, F2
Pathway figure: CMTM6 and CMTM4 as two novel regulators of PD-L1 modulate the tumor microenvironment
